Ashwagandha
Homo sapiens, Comparative Toxicogenomics Database, MeSH C030693

Interactions in context:
- Ashwagandha inhibits the reaction [Scopolamine results in decreased expression of GAP43 protein] (PMID 22096544)
- Ashwagandha inhibits the reaction [Scopolamine results in decreased expression of MAP2 protein] (PMID 22096544)
- Ashwagandha inhibits the reaction [Scopolamine results in decreased expression of NEFH protein] (PMID 22096544)

Effects on cell and tissue processes:
- Ashwagandha results in increased positive regulation of cell death, in Cell Line, Tumor (PMID 27936030)
- Ashwagandha inhibits the reaction [Scopolamine results in increased positive regulation of neuron apoptotic process], in Neurons, Cell Line (PMID 22096544)
